Reaction: Thermozeaxanthin <=> Thermobiszeaxanthin
KEGG reaction R07581

Equation:
Thermozeaxanthin <=> Thermobiszeaxanthin

Compounds:
Thermozeaxanthin (C15983, C53H78O8(CH2)n)
Thermobiszeaxanthin (C15984, C66H100O14(CH2)n1(CH2)n2)

Substrate-product pairs:
Thermozeaxanthin / Thermobiszeaxanthin (RC00049)

Pathways:
Carotenoid biosynthesis (map00906)
